Organism: Homo sapiens
Location: Cell membrane; Multi-pass membrane protein
General function: Involved in G-protein coupled receptor protein signaling pathway
Specific function: Receptor for lysophosphatidic acid (LPA), a mediator of diverse cellular activities. Transduces a signal by increasing the intracellular calcium ions and by stimulating adenylyl cyclase activity. The rank order of potency for agonists of this receptor is 1-oleoyl- > 1-stearoyl- > 1-palmitoyl- > 1-myristoyl- > 1- alkyl- > 1-alkenyl-LPA
Domains: 7tm_1 (PF00001)

## Associated metabolites
LysoPA(0:0/16:0); LysoPA(0:0/18:0); LysoPA(0:0/18:1(9Z)); LysoPA(0:0/18:2(9Z,12Z)); LysoPA(16:0/0:0); LysoPA(18:0/0:0); LysoPA(18:1(9Z)/0:0); LysoPA(18:2(9Z,12Z)/0:0); Calcium; LysoPA(O-18:0/0:0); LysoPA(P-16:0/0:0)

## Pathways
Lysophosphatidic Acid LPA4 Signalling (SMP63756)

## Gene Ontology
Component: membrane part; intrinsic to membrane; integral to membrane; cell part
Function: purinergic nucleotide receptor activity, g-protein coupled; nucleotide receptor activity, g-protein coupled; g-protein coupled receptor activity; transmembrane receptor activity; receptor activity; signal transducer activity; molecular transducer activity
Process: cell surface receptor linked signaling pathway; g-protein coupled receptor protein signaling pathway; signaling pathway; signaling

## References
PMID 14702039, PMID 15489334, PMID 15772651, PMID 16335952, PMID 9073069, PMID 9223435, PMID 12724320

Protein: Lysophosphatidic acid receptor 4 (gene LPAR4, UniProt Q99677, HMDBP07311); also called G-protein coupled receptor 23, LPA receptor 4, LPA-4, P2Y purinoceptor 9, P2Y5-like receptor, P2Y9, Purinergic receptor 9